Protein complexes predicted from mass spectrometry experiments, hu.MAP 3.0, confidence level 3 of 6 (1 is the highest)
Organism: Homo sapiens

Complex 08520.1: KLKB1, FAM181A, GPHN
Complex 08521.1: CLEC4C, BRF1, RCE1
Complex 08522.1: EEF1D, CARS1
Complex 08523.1: ABL1, MAP3K3, MAP3K2
Complex 08524.1: LY6G6D, BTN1A1, HERPUD1, RNF139
Complex 08525.1: JCHAIN, PIGR, LTF, LYZ, MUC5AC, PABIR3, SPNS3, BPIFB1, ZG16B, MUC5B, BPIFA1, DMBT1
Complex 08526.1: CAPRIN1, USP10, MTDH, CCDC124, TMA16, LSG1, AVEN
Complex 08527.1: A2ML1, IVL, TYMP, CRABP2, S100A11, SERPINB4, LCN2
Complex 08528.1: PELO, SAMHD1
Complex 08529.1: POTEI, ACTB, ACTA2, ACTBL2, LRRC20
Complex 08530.1: MB, GALM
Complex 08531.1: PIK3C2B, KLHL2, KLHL12, KLHL17, FBXO33, WNK3, TRIM8, KLHL3
Complex 08532.1: FOXD4L6, FBN3
Complex 08533.1: COQ9, PGA4, KITLG, GNL1, RPIA, TKFC, TIGAR, PHPT1, NTNG1
Complex 08534.1: PCDHGA9, PCDHGA8, PCDHGA6, PCDHGA5, PCDHGA4, PCDHGA3
Complex 08535.1: IPO13, MON2
Complex 08536.1: BLTP3B, ATMIN, DYNLL1, KANK1, FAM117B, ZNF710, ZNF608
Complex 08537.1: FNTA, DGKZ, PTP4A1, NAP1L4
Complex 08538.1: GALNT1, SV2A, GALNT13
Complex 08539.1: YJU2B, METTL23, PRCC, CDC5L, SENP6, DNAJC17, CWC15, PRPF19
Complex 08540.1: AP2A2, AP2A1, EPS15, AP2S1, AP1S1, AP2B1, FCHO2, AP1B1, RALBP1, ITSN1, AAGAB, NECAP1, STON2, AP2M1, CCDC32, NECAP2, ITSN2, CALCOCO1, EPS15L1
Complex 08541.1: CRELD2, WNT16
Complex 08542.1: KCNA6, KCNA3, VAT1, DOLK
Complex 08543.1: PHF6, G3BP2
Complex 08544.1: GCG, ZMYND19, RMND5B, SFRP2, WNT10A
Complex 08545.1: RCN2, NTPCR, SDF2L1, UGGT1, DNAJB11
Complex 08546.1: COX7A2L, UQCRQ, MT-CYB, COX6A1, UQCRB, UQCRC2, UQCRC1, PTGES2, UQCR10
Complex 08547.1: CERS2, GPRC5B, CNIH4
Complex 08548.1: SH2B3, TSC22D4
Complex 08549.1: SMARCA1, BACC1
Complex 08550.1: KLHL18, COPS2, GPS1, ERCC8, CUL2, CUL3, NEDD8, ANKRD39, DCAF6, KLHL24, COPS6, KCTD20, DCAF11, DCAF4, COPS9, DDB2, APPBP2, COPS5, FBXO17, FEM1C, LRR1, COPS8, KLHDC3, BTBD10, COPS4, BTBD2, BTBD1, COPS7B, DCAF16, KLHL42, KLHL13, COPS7A, FEM1B, COPS3
Complex 08551.1: MVK, KLHL10, SPACA4, LEF1
Complex 08552.1: ARL8A, SPG21
Complex 08553.1: SYNJ1, REPS1
Complex 08554.1: CDC45, MCM3, MCM4, MCM5, MCM7, MCM2, MCM6, GINS1, GINS4, GINS3, MCMBP, TIPIN, CLSPN, TIMELESS, GINS2
Complex 08555.1: H1-5, SND1, H2BC13
Complex 08557.1: TNP2, ZNF496, FAF1
Complex 08558.1: GMPS, UBE2L3, LZIC
Complex 08559.1: FAAH, DDOST, TEX2, ATP2A3, B3GALT6, OSTC
Complex 08560.1: FLG, TGM3
